Cyanobacterial decarboxylation pathway’s integration into C3 photosynthetic pathway
A cyanobacterial photorespiratory bypass model to enhance photosynthesis by rerouting photorespiratory pathway in C3 plants. Ghazal Khurshid, et al. Sci Rep. 2020;10:20879. PMC7705653, F1

Schematic overview of cyanobacterial decarboxylation pathway’s integration into C3 photosynthetic pathway. The integrated pathway includes: ATP synthesis through light reaction in thylakoid membrane, RuBP carboxylation and synthesis of intermediates responsible for regeneration of RuBP, and starch synthesis through Calvin cycle in chloroplast stroma, Photorespiratory pathway which involves oxygenation of RuBP and production of respective pathway intermediates in chloroplast and cytosol, cyanobacterial decarboxylation pathway with 4 enzymes involved in GCA catabolism and generate 2 molecules of CO2 in chloroplast, and sucrose synthesis pathway in cytosol. The compartment labelled is TM, transport membrane.
